4-hydroxy-2-octenal
Homo sapiens, Comparative Toxicogenomics Database, MeSH C046538

Interactions in context:
- AKR1B1 protein affects the reduction of 4-hydroxy-2-octenal (PMID 11306073)
- AKR1B1 protein results in increased reduction of 4-hydroxy-2-octenal (PMID 9890881)
